Model depicting a hypothetical mechanism by which mTOR self-regulates its own abundance via the lysosome/autophagy pathway following global ischemia
Global ischemia induces lysosomal-mediated degradation of mTOR and activation of autophagy in hippocampal neurons destined to die. Jee-Yeon Hwang, et al. Cell Death Differ. 2017 Feb;24(2):317-329. PMC5299717, F8

Model depicting a hypothetical mechanism by which mTOR self-regulates its own abundance via the lysosome/autophagy pathway following global ischemia. Left: Under physiological conditions, mTOR imposes a brake on autophagy by phosphorylation and inactivation of ULK-1 at S757, retaining ULK-1 away from AMPK, thereby imposing a break on autophagy. Right: In response to ischemia, mTOR phosphorylation/inactivation of ULK-1 is decreased, whereas AMPK-dependent phosphorylation/activation of ULK-1 is increased. This, in turn, removes the brake on initiation of autophagy and promotes ULK-1-mediated phosphorylation of Beclin-1 at S14, which drives induction of autophagy. The increase in autophagy further degrades mTOR via the lysosome, providing a feedback mechanism by which mTOR self-regulates its own abundance in CA1 neurons destined to die

Text mining of the figure suggests these Homo sapiens genes: PRKAG1, PRKAA1, PRKAG2, MTOR, ULK1, PRKAB2, PRKAB1, PRKAG3, PRKAA2
